References for The alpha, gamma-Peptide Nanotube (a,gPepNT) Family (TC 1.D.53)

Burade, S.S., T. Saha, N. Bhuma, N. Kumbhar, A. Kotmale, P.R. Rajamohanan, R.G. Gonnade, P. Talukdar, and D.D. Dhavale. (2017). Self-Assembly of Fluorinated Sugar Amino Acid Derived α,γ-Cyclic Peptides into Transmembrane Anion Transport. Org Lett. [Epub: Ahead of Print]
Calvelo, M., S. Vázquez, and R. García-Fandiño. (2015). Molecular dynamics simulations for designing biomimetic pores based on internally functionalized self-assembling α,γ-peptide nanotubes. Phys Chem Chem Phys 17: 28586-28601.